# Acyl-CoA synthetase family
Organism: Homo sapiens
Source: HGNC, mainclass

Members (27):
- AACS, AASDH, ACSBG1, ACSBG2, ACSF2, ACSF3, ACSL1, ACSL3, ACSL4, ACSL5, ACSL6, ACSM1, ACSM2A, ACSM2B, ACSM3, ACSM4, ACSM5, ACSM6, ACSS1, ACSS2, ACSS3, SLC27A1, SLC27A2, SLC27A3, SLC27A4, SLC27A5, SLC27A6